MNXR105790: Y+LAT2 Utilized transport

Reaction: L-proline [side 1] + L-threonine [side 2] + Na(+) [side 2] = L-proline [side 2] + L-threonine [side 1] + Na(+) [side 1]
Mass and charge balanced. Transport between compartments.
Compounds:
- L-proline (MNXM114; chebi:60039), C5H9NO2, charge 0, SMILES O=C([O-])[C@@H]1CCC[NH2+]1
- L-threonine (MNXM142; chebi:57926), C4H9NO3, charge 0, SMILES C[C@@H](O)[C@H]([NH3+])C(=O)[O-]
- Na(+) (MNXM27; chebi:29101), Na, charge 1, SMILES [Na+]

The same reaction in each source database:
- BiGG r1877 (Y+LAT2 Utilized transport): Sodium [cytosol] + L-Threonine [cytosol] + L-Proline [extracellular] = L-Proline [cytosol] + Sodium [extracellular] + L-Threonine [extracellular]
- VMH r1877: Sodium [extracellular] + L-threonine [extracellular] + L-proline [cytosol] => Sodium [cytosol] + L-threonine [cytosol] + L-proline [extracellular]
